TNFSF10
Type: protein
Organism: Homo sapiens
Identifier: P50591
Protein name: Tumor necrosis factor ligand superfamily member 10

Curated causal relations that act on it:
TNFRSF10C (Tumor necrosis factor receptor superfamily member 10C) down-regulates TNFSF10 by binding.
  Evidence (PMID 20103630; Homo sapiens, kidney): Albeit on binding the ligand, dcr1 and dcr2 do not transduce the apoptogenic signal,

TNFRSF10D (Tumor necrosis factor receptor superfamily member 10D) down-regulates TNFSF10 by binding.
  Evidence (PMID 9382840; Homo sapiens): One function of trail-r4 may be inhibition of trail cytotoxicy. Dcr2 functions as an inhibitory apo2l receptor.

FUBP1 (Far upstream element-binding protein 1) represses the expression of TNFSF10 by transcriptional regulation (indirect).
  Evidence (PMID 19637194; Homo sapiens): FBP1 down-regulates cell cycle inhibitors and proapoptotic genes. Interestingly, we also observed the up-regulation of proapoptotic genes following FBP1 knockdown in Hep3B cells. In addition, mRNA levels of the death ligands tumor necrosis factor (TNF) α and tumor necrosis factor–related apoptosis-inducing ligand (TRAIL) were significantly increased.

IL2 (Interleukin-2) represses the expression of TNFSF10 by transcriptional regulation (indirect).
  Evidence (PMID 22128144; Homo sapiens, T-lymphocyte): We observe that the CD8(+) T-cell autocrine growth factor IL-2 coordinately increases Nab2 expression and decreases TRAIL expression.

NAB2 (NGFI-A-binding protein 2) represses the expression of TNFSF10 by transcriptional regulation (indirect).
  Evidence (PMID 22128144; Homo sapiens, T-lymphocyte): In the present study, we investigated the molecular basis for the differential regulation of TRAIL in helped versus helpless CD8(+) T cells by comparing their transcriptional profiles, and have identified a transcriptional corepressor, NGFI-A binding protein 2 (Nab2), that is selectively induced in helped CD8(+) T cells. Enforced expression of Nab2 prevents TRAIL induction after restimulation of primary helpless CD8(+) T cells, and expression of a dominant-negative form of Nab2 in helped CD8(+) T cells impairs their secondary proliferative response that is reversible by TRAIL blockade.